Drug: Tetramisole (INN)
KEGG drug D08576
Also called: Ascaverm (TN)

Properties
* Formula: C11H12N2S
* Exact mass: 204.0721
* Mol weight: 204.29

Efficacy
* Anthelmintic

Comment
* Imidazothiazole derivative
* stereoisomer of Levamisole
* Chemical structure group: DG02904

Cross-references
* CAS: 5036-02-2
* PubChem: 96025260
* LigandBox: D08576
* NIKKAJI: J311.241A
